Left side:
- glutaryl-CoA [glutaryl-CoA(5−)]: CHEBI:57378; formula C26H37N7O19P3S, charge -5; SMILES CC(C)(COP(=O)([O-])OP(=O)([O-])OC[C@H]1O[C@@H](n2cnc3c(N)ncnc32)[C@H](O)[C@@H]1OP(=O)([O-])[O-])[C@@H](O)C(=O)NCCC(=O)NCCSC(=O)CCCC(=O)[O-]
- malonyl-[ACP]: GENERIC:9623; reactive part O-(S-malonylpantetheine-4'-phosphoryl)-L-serine residue (CHEBI:78449)
- H(+) [hydron]: CHEBI:15378; formula H, charge 1; SMILES [H+]
Right side:
- 3-oxo-6-carboxyhexanoyl-[ACP]: GENERIC:17387; reactive part O-[S-(3-oxo-6-carboxyhexanoyl)pantetheine-4'-phosphoryl]serine residue (CHEBI:176519)
- CO2 [carbon dioxide]: CHEBI:16526; formula CO2, charge 0; SMILES O=C=O
- CoA [coenzyme A(4−)]: CHEBI:57287; formula C21H32N7O16P3S, charge -4; SMILES CC(C)(COP(=O)([O-])OP(=O)([O-])OC[C@H]1O[C@@H](n2cnc3c(N)ncnc32)[C@H](O)[C@@H]1OP(=O)([O-])[O-])[C@@H](O)C(=O)NCCC(=O)NCCS
Reaction SMILES (left to right): CC(C)(COP(=O)([O-])OP(=O)([O-])OC[C@H]1O[C@@H](N2C=NC3=C2N=CN=C3N)[C@H](O)[C@@H]1OP(=O)([O-])[O-])[C@@H](O)C(=O)NCCC(=O)NCCSC(=O)CCCC(=O)[O-].*N[C@@H](COP(=O)([O-])OCC(C)(C)[C@@H](O)C(=O)NCCC(=O)NCCSC(=O)CC(=O)[O-])C(*)=O.[H+]>>*N[C@@H](COP(=O)([O-])OCC(C)(C)[C@@H](O)C(=O)NCCC(=O)NCCSC(=O)CC(=O)CCCC(=O)[O-])C(*)=O.O=C=O.CC(C)(COP(=O)([O-])OP(=O)([O-])OC[C@H]1O[C@@H](N2C=NC3=C2N=CN=C3N)[C@H](O)[C@@H]1OP(=O)([O-])[O-])[C@@H](O)C(=O)NCCC(=O)NCCS
Status: approved, chemically balanced.

Enzymes curated in Swiss-Prot (4 proteins, 4 organisms):
- Agrobacterium fabrum (strain C58 / ATCC 33970) (Agrobacterium tumefaciens (strain C58)): bioZ, 3-oxopimeloyl-[acyl-carrier-protein] synthase (Q7CTU0; experimental; PMID:33154364, PMID:33824341)
- Brucella abortus (strain 2308): bioZ, 3-oxopimeloyl-[acyl-carrier-protein] synthase (Q2YKB4; experimental; PMID:33154364)
- Rhodothermus marinus (strain ATCC 43812 / DSM 4252 / R-10) (Rhodothermus obamensis): bioZ, 3-oxopimeloyl-[acyl-carrier-protein] synthase (D0MCQ4; experimental; PMID:33154364)
- Rhizobium loti (Mesorhizobium loti): bioZ, 3-oxopimeloyl-[acyl-carrier-protein] synthase (Q9EYU2; by sequence model)

Literature: PMID:33824341, PMID:33154364

These participants make up RHEA:67904: glutaryl-CoA + malonyl-[ACP] + H(+) = 3-oxo-6-carboxyhexanoyl-[ACP] + CO2 + CoA
Cross-references: MetaCyc RXN-22027
Specific form of: malonyl-[ACP] + an acyl-CoA + H(+) = a 3-oxoacyl-[ACP] + CO2 + CoA (RHEA:44448)
